Curated chemical-gene interactions, Comparative Toxicogenomics Database
Organism: Oncorhynchus mykiss

The compound results in decreased activity of protein:
- CYP1A1 (PMID 12900940)

Compound: terbutryne (MeSH C010347)
